Biosynthetic pathway of cannabinoids in C
Designing microorganisms for heterologous biosynthesis of cannabinoids. Ângela Carvalho, et al. FEMS Yeast Res. 2017 Jun;17(4):fox037. PMC5812543, F2

Biosynthetic pathway of cannabinoids in C. sativa. Highlighted enzymes have to be transferred into a heterologous host as S. cerevisiae exhibiting a mevalonate pathway.
